Reaction: pyruvate (MNXM23) + sucrose 6(F)-phosphate (MNXM725918) = phosphoenolpyruvate (MNXM73)
Not balanced or not checked.
Compounds:
- pyruvate (MNXM23; chebi:15361), C3H3O3, charge -1, SMILES CC(=O)C(=O)[O-]
- sucrose 6(F)-phosphate (MNXM725918; chebi:57723), C12H21O14P, charge -2, SMILES O=P([O-])([O-])OC[C@H]1O[C@@](CO)(O[C@H]2O[C@H](CO)[C@@H](O)[C@H](O)[C@H]2O)[C@@H](O)[C@@H]1O
- phosphoenolpyruvate (MNXM73; chebi:58702), C3H2O6P, charge -3, SMILES C=C(OP(=O)([O-])[O-])C(=O)[O-]

The same reaction in each source database:
- BiGG: Pyruvate + Sucrose 6-phosphate = Phosphoenolpyruvate

Names: Sucrose transport via PEP:Pyr (periplasm)

Source identifiers: BiGG SUCptspp_1
MetaNetX MNXR104644
